# C5x-C8y:*-*:C2x+C2y+O5x-C8x+C8y+O1a; C5x-C8y:*-*:C2x+C2y+O5x-C8x+C8y+O1a
KEGG reaction class RC03021 (atom-type changes at the reaction centre, the different atoms and the matched atoms)

Substrate-product pairs
  2,5-Dichlorohydroquinone / 2,5-Dichloro-p-benzoquinone
  5-Chloro-1,2,4-trihydroxybenzene / 5-Chloro-2-hydroxy-p-benzoquinone
  2-Hydroxy-5-methylquinone / 2,4,5-Trihydroxytoluene

Reactions
  2-Hydroxy-5-methylquinone + NADH + H+ <=> 2,4,5-Trihydroxytoluene + NAD+ (R09236)
  2,5-Dichloro-p-benzoquinone + NADH + H+ <=> 2,5-Dichlorohydroquinone + NAD+ (R11092)
  5-Chloro-2-hydroxy-p-benzoquinone + NADH + H+ <=> 5-Chloro-1,2,4-trihydroxybenzene + NAD+ (R11093)

Pathways
  Chlorocyclohexane and chlorobenzene degradation (rn00361)
  Nitrotoluene degradation (rn00633)
  Metabolic pathways (rn01100)
  Microbial metabolism in diverse environments (rn01120)
